# ω-phonetoxin-IIA
Type: peptide

Targets:
Cav2.1 [Cacna1a] (channel blocker; pKd 9.2; rat; PMID 9683727)
Cav2.3 [Cacna1e] (channel blocker, antagonist; pKd 7.2; rat; PMID 11827974)